Ortholog: intraflagellar transport protein 27
KEGG ortholog K07934
Symbol: IFT27, RAYL, RABL4

## Diseases
- Bardet-Biedl syndrome (H00418)

## Functional classification
- KEGG Orthology (KO) > Brite Hierarchies > Protein families: signaling and cellular processes > Cilium and associated proteins
- KEGG Orthology (KO) > Brite Hierarchies > Protein families: signaling and cellular processes > GTP-binding proteins
- Cilium and associated proteins > Primary cilia and associated proteins > Intraflagellar transport (IFT) complex B1
- GTP-binding proteins > Small (monomeric) G-proteins > Rho Family > Others

## Genes in model organisms
- Homo sapiens (human): IFT27
- Mus musculus (house mouse): Ift27
- Rattus norvegicus (rat): Ift27
- Danio rerio (zebrafish): ift27

## References
- Liew GM et al. The intraflagellar transport protein IFT27 promotes BBSome exit from cilia through the GTPase ARL6/BBS3. Dev Cell 31:265-78 (2014) doi:10.1016/j.devcel.2014.09.004
- Bhogaraju S et al. Crystal structure of the intraflagellar transport complex 25/27. EMBO J 30:1907-18 (2011) doi:10.1038/emboj.2011.110
